zephiramine
Homo sapiens, Comparative Toxicogenomics Database, MeSH C005883

Effects on cell and tissue processes:
- zephiramine results in increased negative regulation of cell population proliferation, in A549 Cells (PMID 31982400)
